BTBD10: innate immunity interactions
Curated in InnateDB. Organism: Homo sapiens.

- BTBD10 interacts with PPP1CA (physical association). pull down, fibroblast, kidney cell line, PMID 18160256
- BTBD10 interacts with PPP2CA (physical association). pull down, fibroblast, kidney cell line, PMID 18160256
- BTBD10 interacts with PPP2CA (physical association; PPP2CA as enzyme, BTBD10 as inhibitor). pull down, fibroblast, kidney cell line, PMID 18160256